putative xylitol transport system substrate-binding protein
KEGG ortholog K17205
Symbol: xltC

[Pathways]
- ABC transporters (map02010)

[Functional classification]
- KEGG Orthology (KO) > Brite Hierarchies > Protein families: signaling and cellular processes > Transporters
- Transporters > ABC transporters, prokaryotic type > Saccharide, polyol, and lipid transporters > Putative xylitol transporter

[Cross-references]
- COG: COG1879
- TC: 3.A.1.2.15

[References]
- Rodionov DA et al. Genomic encyclopedia of sugar utilization pathways in the Shewanella genus. BMC Genomics 11:494 (2010) doi:10.1186/1471-2164-11-494
